EPR1, proline-rich extensin-like protein EPR1 (Arabidopsis thaliana)

Lipid-related gene in the LIPID MAPS Proteome Database (LMP011068). Gene ID 817282. UniProt Q9ZQI0.

Synonyms: ATEPR1; EPR1; extensin proline-rich 1; F12K2.4; F12K2_4
Alternate names: proline-rich extensin-like protein EPR1
Summary: Encodes an extensin like gene involved in seed germination.